MNXR192430: 5-Formiminotetrahydrofolate ammonia-lyase (cyclizing)

Reaction: 5-Formiminotetrahydrofolate + 2 H(+) = (6R)-5,10-methenyltetrahydrofolate + NH4(+)
Mass and charge balanced.
Compounds:
- 5-Formiminotetrahydrofolate (MNXM1364551; vmhM:5forthf), C20H22N8O6, charge -2, SMILES [H]/N=C\N1C2=C(NC[C@@H]1CNC1=CC=C(C(=O)N[C@@H](CCC(=O)[O-])C(=O)O)C=C1)N/C(=N\[H])N=C2[O-]
- H(+) (MNXM1; mnx:PROTON), H, charge 1, SMILES [H+]
- (6R)-5,10-methenyltetrahydrofolate (MNXM511; chebi:57455), C20H20N7O6, charge -1, SMILES NC1=NC2=C(C(=O)N1)[N+]1=CN(C3=CC=C(C(=O)N[C@@H](CCC(=O)[O-])C(=O)[O-])C=C3)C[C@H]1CN2
- NH4(+) (MNXM729302; chebi:28938), H4N, charge 1, SMILES [H][N+]([H])([H])[H]
EC numbers: 4.3.1.4 (formimidoyltetrahydrofolate cyclodeaminase)

The same reaction in each source database:
- BiGG FTAL (5-Formiminotetrahydrofolate ammonia-lyase (cyclizing)): 3 H+ + 5-Formiminotetrahydrofolate = 5,10-Methenyltetrahydrofolate + Ammonium
- BiGG FTCD (Formimidoyltransferase cyclodeaminase reversible): 5,10-Methenyltetrahydrofolate + Ammonium = 2 H+ + 5-Formiminotetrahydrofolate
- VMH FORTHFC: 2 h + 5-Formiminotetrahydrofolate => Ammonium + 5,10-Methenyltetrahydrofolate
- VMH FTCD: 2 h + 5-Formiminotetrahydrofolate => Ammonium + 5,10-Methenyltetrahydrofolate
